# putative methyltransferase (PA5459)

Organism: Pseudomonas aeruginosa PAO1
Location: Cytoplasmic
General function: lipopolysaccharide biosynthetic process, O antigen biosynthetic process, lipopolysaccharide biosynthetic process
Specific function: methyltransferase activity